Glyphosate
Platichthys flesus, Comparative Toxicogenomics Database, MeSH D000097797

Glyphosate results in increased expression of mRNA:
- AHSG, APOA1, APOC1, APOH, ATP6, BCP, BHMT, CKMT2, COX1, COX2, EEF2, FGB, GNB1, HBB, HPX, MHC, PTGDS, RPL13A, RPL23, RPL27, RPL37A, RPL7, RPL9, RPLP2, RPS2, RPS20, RPS5, RPS8, RPSA, TF (PMID 16532367)

Glyphosate results in decreased expression of mRNA:
- EEF1A1L1, EEF1D, EHBP1, HNRNPAB, MLC-1, MTTP, NASP, PVALB, RPL12, RPL18A, RPL19, RPL24, RPL28, RPL35, RPL4, RPS6, TUA1, TUB1 (PMID 16532367)
